2 thiosulfate(out) + (S)-malate(in) = 2 thiosulfate(in) + (S)-malate(out)
Rhea reaction RHEA:71619

Left side:
- 2 x thiosulfate [trioxidosulfanidosulfate(1−)] (outside): CHEBI:33542; formula HO3S2, charge -1; SMILES O=S(=O)([O-])S
- (S)-malate [(S)-malate(2−)] (inside): CHEBI:15589; formula C4H4O5, charge -2; SMILES O=C([O-])C[C@H](O)C(=O)[O-]
Right side:
- 2 x thiosulfate [trioxidosulfanidosulfate(1−)] (inside): CHEBI:33542; formula HO3S2, charge -1; SMILES O=S(=O)([O-])S
- (S)-malate [(S)-malate(2−)] (outside): CHEBI:15589; formula C4H4O5, charge -2; SMILES O=C([O-])C[C@H](O)C(=O)[O-]
Reaction SMILES (left to right): [H]SS(=O)(=O)[O-].[H]SS(=O)(=O)[O-].O=C([O-])C[C@H](O)C(=O)[O-]>>[H]SS(=O)(=O)[O-].[H]SS(=O)(=O)[O-].O=C([O-])C[C@H](O)C(=O)[O-]
Status: approved, transport across a membrane, chemically balanced.

Enzymes curated in Swiss-Prot (1 proteins, 1 organisms):
- Caenorhabditis elegans: slc-25a10, Mitochondrial dicarboxylate carrier (G5EE96; experimental; PMID:9733776)

Literature: PMID:3355813
